# (Gal4,6Pyr)1 (Glc)2 (LRha)4 (*)2
KEGG glycan G11452

## Properties
* Composition: (Gal4,6Pyr)1 (Glc)2 (LRha)4 (*)2

## Comment
* Pyr:(R)-1-carboxyethylidene (pyruvic acid acetal)

## Cross-references
* GlyTouCan: G44776IO

## References
* Van Calsteren MR et al. Structure determination of the exopolysaccharide produced by Lactobacillus rhamnosus strains RW-9595M and R. Biochem J 363:7-17 (2002) PMID:11903041
